EIF4EBP3: innate immunity interactions
Curated in InnateDB. Organism: Homo sapiens.

- CDC73 physically associates with EIF4EBP3 promoter (physical association; EIF4EBP3 DNA). chromatin immunoprecipitation assay, epithelial cell, embryonic kidney cell line, PMID 22297294
- LEO1 physically associates with EIF4EBP3 promoter (physical association; EIF4EBP3 DNA). chromatin immunoprecipitation assay, epithelial cell, embryonic kidney cell line, PMID 22297294
- PAF1 physically associates with EIF4EBP3 promoter (physical association; EIF4EBP3 DNA). chromatin immunoprecipitation assay, epithelial cell, embryonic kidney cell line, PMID 22297294